silicon titanium dioxide
Mus musculus, Comparative Toxicogenomics Database, MeSH C111427

Silicon titanium dioxide results in increased expression of:
- Ccl3, Il6, Tnf (PMID 19897006)
